MNXR111335: R07742

Reaction: (-)-Medicocarpin = Medicarpin 3-O-glucoside-6'-malonate
Not balanced or not checked.

The same reaction in each source database:
- KEGG R07742: Medicarpin 3-O-glucoside-6'-malonate <=> (-)-Medicocarpin
- ModelSEED rxn07556 (R07742): Medicarpin 3-O-glucoside-6'-malonate = (-)-Medicocarpin
